Left side:
- N-formyl-4-amino-5-aminomethyl-2-methylpyrimidine [4-amino-5-formamidomethyl-2-methylpyrimidine]: CHEBI:85895; formula C7H10N4O, charge 0; SMILES Cc1ncc(CNC=O)c(N)n1
- H2O [water]: CHEBI:15377; formula H2O, charge 0; SMILES O
Right side:
- 4-amino-5-aminomethyl-2-methylpyrimidine [4-amino-5-ammoniomethyl-2-methylpyrimidine]: CHEBI:63416; formula C6H11N4, charge 1; SMILES Cc1ncc(C[NH3+])c(N)n1
- formate: CHEBI:15740; formula CHO2, charge -1; SMILES O=C[O-]
Reaction SMILES (left to right): [H]C(=O)NCC1=CN=C(C)N=C1N.[H]O[H]>>CC1=NC=C(C[NH3+])C(N)=N1.[H]C(=O)[O-]
Status: approved, chemically balanced.

Enzymes curated in Swiss-Prot (4 proteins, 4 organisms):
- Arabidopsis thaliana (Mouse-ear cress): TENA_E, Bifunctional TENA-E protein (Q9ASY9; experimental; PMID:25014715)
- Bacillus subtilis (strain 168): ylmB, N-formyl-4-amino-5-aminomethyl-2-methylpyrimidine deformylase (O31724; experimental; PMID:17618314)
- Halalkalibacterium halodurans (strain ATCC BAA-125 / DSM 18197 / FERM 7344 / JCM 9153 / C-125) (Bacillus halodurans): ylmB, N-formyl-4-amino-5-aminomethyl-2-methylpyrimidine deformylase (Q9K9G9; experimental; PMID:17618314)
- Glycine max (Soybean) (Glycine hispida): TENA_E, Probable bifunctional TENA-E protein (Q9SWB6; curator inference)

Literature: PMID:17618314

These participants make up RHEA:46212: N-formyl-4-amino-5-aminomethyl-2-methylpyrimidine + H2O = 4-amino-5-aminomethyl-2-methylpyrimidine + formate
